Drug: Mizolastine (JAN/INN)
KEGG drug D01117
Also called: Mizollen (TN)

Properties:
- Formula: C24H25FN6O
- Exact mass: 432.2074
- Mol weight: 432.49

Efficacy:
- Antiallergic, H1 receptor antagonist

Targets:
- HRH1

Pathways of the targets:
- Neuroactive ligand-receptor interaction (hsa04080)
- Inflammatory mediator regulation of TRP channels (hsa04750)

Interactions:
- DDI search

Class:
- Anti-allergic agent
- DG01557  Histamine receptor antagonist
- DG01482  Histamine receptor H1 antagonist

Classification:
- Anatomical Therapeutic Chemical (ATC) classification > R RESPIRATORY SYSTEM > R06 ANTIHISTAMINES FOR SYSTEMIC USE > R06A ANTIHISTAMINES FOR SYSTEMIC USE > R06AX Other antihistamines for systemic use > R06AX25 Mizolastine
- Drug groups > Anti-allergic agent > DG01557  Histamine receptor antagonist > DG01482  Histamine receptor H1 antagonist
- Target-based classification of drugs > G Protein-coupled receptors > Rhodopsin family > Histamine > HRH1

Comment:
- ATC code: R06AX25

Cross-references:
- CAS: 108612-45-9
- PubChem: 7848180
- ChEBI: 31857
- LigandBox: D01117
- J-GLOBAL: J546.910D
